# indole-3-glycerol phosphate synthase
KEGG ortholog K01609
Symbol: trpC
EC: 4.1.1.48

## Reactions catalysed
- 1-(2-Carboxyphenylamino)-1-deoxy-D-ribulose 5-phosphate <=> Indoleglycerol phosphate + CO2 + H2O (R03508)

## Pathways
- Phenylalanine, tyrosine and tryptophan biosynthesis (map00400)
- Metabolic pathways (map01100)
- Biosynthesis of secondary metabolites (map01110)
- Biosynthesis of amino acids (map01230)

## Modules
- Tryptophan biosynthesis, chorismate => tryptophan (M00023)

## Functional classification
- Enzymes > 4. Lyases > 4.1  Carbon-carbon lyases > 4.1.1  Carboxy-lyases > 4.1.1.48  indole-3-glycerol-phosphate synthase

## Genes in model organisms
- Arabidopsis thaliana (thale cress): AT2G04400, AT5G48220
- Bacillus subtilis subsp. subtilis 168: trpC
- Oryza sativa japonica (Japanese rice): 4336102, 4345257, 4346529
- Mycobacterium tuberculosis H37Rv: trpC
- Pseudomonas aeruginosa PAO1: trpC
- Synechocystis sp. PCC 6803: trpC

## Cross-references
- COG: COG0134
- GO: 0004425

## References
- Li J et al. Isolation of cDNAs encoding the tryptophan pathway enzyme indole-3-glycerol phosphate synthase from Arabidopsis thaliana. Plant Physiol 108:877-8 (1995) PMID:7610197
- Tutino ML et al. Tryptophan biosynthesis genes trpEGC in the thermoacidophilic archaebacterium Sulfolobus solfataricus. J Bacteriol 175:299-302 (1993) PMID:8416906
